glutathione degradation (DUG pathway-yeast) (MetaCyc pathway)

2 reactions in ModelSEED biochemistry, ordered through shared intermediates.

1. H2O + GSH <=> L-Glutamate + Cys-Gly
  glutathione gamma-glutamylaminopeptidase, rxn00350; EC 2.3.2.2, 3.4.19.13; dG'0 -3.2 +/- 0.7 kcal/mol (eQuilibrator)
2. H2O + Cys-Gly <=> Glycine + L-Cysteine
  L-cysteinylglycine dipeptidase, rxn00650; EC 3.4.11.1, 3.4.11.2, 3.4.11.23, 3.4.13.-, 3.4.13.18

Classes: Cofactor, Prosthetic Group, Electron Carrier Degradation; Degradation/Utilization/Assimilation